MNXR154559: O Acetylation of Alginate 3 units acetyl coa dependent

Reaction: Polymer 5 units of D mannuronate 3 units acetylated (MNXM1094041) [side 1] + 3 CoA (MNXM727276) [side 2] = Prealginate KT2440 beta 1 4 linked copolymers of beta D mannuronic acid 5 units (MNXM1094044) [side 1] + 3 acetyl-CoA (MNXM1104266) [side 2]
Not balanced or not checked. Transport between compartments.
Compounds:
- Polymer 5 units of D mannuronate 3 units acetylated (MNXM1094041; biggM:prealgac_M3)
- CoA (MNXM727276; chebi:57287), C21H32N7O16P3S, charge -4, SMILES CC(C)(COP(=O)([O-])OP(=O)([O-])OC[C@H]1O[C@@H](N2C=NC3=C2N=CN=C3N)[C@H](O)[C@@H]1OP(=O)([O-])[O-])[C@@H](O)C(=O)NCCC(=O)NCCS
- Prealginate KT2440 beta 1 4 linked copolymers of beta D mannuronic acid 5 units (MNXM1094044; biggM:prealginate__M)
- acetyl-CoA (MNXM1104266; chebi:57288), C23H34N7O17P3S, charge -4, SMILES CC(=O)SCCNC(=O)CCNC(=O)[C@H](O)C(C)(C)COP(=O)([O-])OP(=O)([O-])OC[C@H]1O[C@@H](N2C=NC3=C2N=CN=C3N)[C@H](O)[C@@H]1OP(=O)([O-])[O-]

The same reaction in each source database:
- BiGG ALGAC3 (O Acetylation of Alginate 3 units acetyl coa dependent): 3 Coenzyme A [cytosol] + Polymer  5 units  of D mannuronate  3 units acetylated [periplasm] = 3 Acetyl-CoA [cytosol] + Prealginate KT2440   beta 1 4  linked copolymers of  beta D mannuronic acid  5 units [periplasm]
